Regulon: YwzG regulon
Organism: Lactobacillus salivarius subsp. salivarius UCC118
Source: RegPrecise 3
Regulator type: Transcription factor
Regulation mode: repressor
Size: 4 genes in 1 operons
Method: comparative genomics reconstruction; positions are relative to the first gene's start codon
Biological process: Transport
Regulator family: PadR
Regulator locus tag: LSL_0105
Regulog: YwzG - Lactobacillaceae

Regulated operons:
- ywzG-lp_3217-lp_3218-COG1983. Site: ATATTATATGATATATAATAT at -59 (score 6.9). Genes: ywzG (LSL_0105): Predicted transcriptional regulator, PadR family; lp_3217 (LSL_0106): Predicted integral membrane protein; lp_3218 (LSL_0107): Conserved hypothetical protein; COG1983 (LSL_0108): Putative stress-responsive transcriptional regulator.
